Curated chemical-gene interactions, Comparative Toxicogenomics Database
Organism: Danio rerio

The compound results in increased mutagenesis of gene:
- tp53 (PMID 18939895)

Interactions in context:
- the compound inhibits the reaction [Triiodothyronine binds to THRB protein] (PMID 29409039)

Compound: 2,4,6-trichlorophenol (MeSH C024564)
